MNXR151121: peptidyl-dipeptidase A

Reaction: C-terminal proteinogenic amino-acid residue (MNXM729060) + a dipeptide (MNXM729062) = a peptidyl-dipeptidase A substrate (MNXM743989) + H2O (WATER)
Mass and charge balanced.
EC numbers: 3.4.15.1 (peptidyl-dipeptidase A); 3.4.15.4 (peptidyl-dipeptidase B); 3.4.15.5 (peptidyl-dipeptidase Dcp)

The same reaction in each source database:
- MetaCyc 3.4.15.1-RXN: a peptidyl-dipeptidase A substrate + H2O => a peptide + a dipeptide
- MetaCyc 3.4.15.4-RXN: a peptidyl-dipeptidase B substrate + H2O => a dipeptide + a peptide
- MetaCyc 3.4.15.5-RXN: a peptidyl-dipeptidase Dcp substrate + H2O => a peptide + a dipeptide
